A lipid-related gene of Homo sapiens (LIPID MAPS Proteome Database).

Summary: The protein encoded by this gene belongs to a family of glycohydrolytic enzymes, which remove terminal sialic acid residues from various sialo derivatives, such as glycoproteins, glycolipids, oligosaccharides, and gangliosides. Alternatively spliced transcript variants encoding different isoforms have been noted for this gene. [provided by RefSeq, Nov 2009]
KEGG pathways: Sphingolipid metabolism
Reactome pathways: Glycosphingolipid metabolism; Sialic acid metabolism; Synthesis of substrates in N-glycan biosythesis
GO function: exo-alpha-sialidase activity (IEA)
Domains: Sialidase family; Sialidase-4; Sialidases

Name of this entry: NEU4, sialidase 4 (Homo sapiens).